Evolution of anaplastic thyroid cancer management: perspectives in the era of precision oncology
Evolution of anaplastic thyroid cancer management: perspectives in the era of precision oncology. Sarimar Agosto Salgado. Ther Adv Endocrinol Metab. 2021;12:20420188211054692. PMC8558801, F1

Schematic review of cellular pathways targeted by oral antineoplastic agents in thyroid cancer.Tyrosine kinase receptors including vascular endothelial growth factor receptor (VEGFR), fibroblast growth factor receptor (FGFR), platelet-derived growth factor α (PDGFα), and RET can activate internal MAPK pathways which can lead to tumor proliferation; in a similar way, TRK and RET fusions can lead to tumorigenesis. The figure above highlights several multikinase inhibitors described in this article with their respective target receptors or fusions. In addition, dabrafenib and trametinib inhibit BRAF and MEK, respectively, from the MAPK pathway which has led to improvement in survival on BRAF-altered ATC cases.

Text mining of the figure suggests these Mus musculus genes: Mtor, ras, Braf
